Data on one enzyme class from the literature (BRENDA) (part 1 of 2)
Reaction: proteolytic degradation of proteins

Boeckmann, B.; Bairoch, A.; Apweiler, R.; Blatter, M.C.; Estreicher, A.; Gasteiger, E.; Martin M.J.; Michoud, K.; O'Donovan, C.; Phan, I.; Pilbout, S.; Schneider, M. The SWISS-PROT protein knowledgebase and its supplement TrEMBL (2003), Nucleic Acids Res., 31, 365-370.
Organisms: Mus musculus, Rattus norvegicus
Natural substrates and products: proteins + H2O -> peptides [Mus musculus, Rattus norvegicus]

Sandy, J.D.; Westling, J.; Kenagy, R.D.; Iruela-Arispe, M.L.; Verscharen, C.; Rodriguez-Mazaneque, J.C.; Zimmermann, D.R.; Lemire, J.M.; Fischer, J.W.; Wight, T.N.; Clowes, A.W. Versican V1 proteolysis in human aorta in vivo occurs at the Glu441-Ala442 bond, a site that is cleaved by recombinant ADAMTS-1 and ADAMTS-4 (2001), J. Biol. Chem., 276, 13372-13378.
Organisms: Homo sapiens
Natural substrates and products: proteins + H2O -> peptides
Substrates and products: aggrecan + H2O -> 2 aggrecan fragment (cleavage site is Glu373-Ala374); brevican + H2O -> ? (clevage site is Glu395); versican isoform V0 + H2O -> 2 peptides (a second cleavage site might be Glu405-Gln406, cleavage site is Glu1428-Ala1429 in the V0 isoform, activity with recombinant and native human substrate protein; product: product identification); versican isoform V1 + H2O -> 2 peptides (a second cleavage site might be Glu405-Gln406, cleavage site is Glu441-Ala442 in the V1 isoform, activity with recombinant and native human substrate protein; product: product identification)

Iruela-Arispe, M.L.; Carpizo, D.; Luque, A. ADAMTS1: a matrix metalloprotease with angioinhibitory properties (2003), Ann. N. Y. Acad. Sci., 995, 183-190.
Organisms: Homo sapiens
Reaction and mechanism: proteolytic degradation of proteins (C-terminal catalytic domain)
Natural substrates and products: interaction with heparin via the first TSP1 domain at the C-terminal part, enzyme shows an antiangiogenic effect, the enzyme is able to shed proteins from the surface of the endothelium; proteins + H2O -> peptides
Substrates and products: vascular endothelial growth factor 165 and vascular endothelial growth factor 165 receptor tyrosine kinase are no substrates for proteolytic cleavage, but the enzyme blocks endothelial vascularization by inhibiting the necessary phosphorylation of the receptor; proteins + H2O -> peptides (rather restricted substrate specificity)
Localisation: extracellular (secretion)
Source tissue: T47-D cell (low expression level)
Variants: E385A (point mutation in the zinc binding domain, catalytically inactive mutant); induction of tumor growth in nude mice by injection of carcinoma cells, cell line T47D expressing the recombinant His-Myc-tagged wild-type or mutant E385A enzyme, number and distribution of vessels in the tumors are reduced compared to control tumors, high degree of edema and necrosis, the truncated construct comprising the amino acid residues 549-951 had no effect on tumor growth, but the isolated first TSP1 repeat does
Cloning: expression of His-Myc-tagged wild-type enzyme and tagged mutant E385A, as well as truncated construct comprising the amino acid residues 549-951, in the carcinoma cell line T47D

Rodriguez-Manzaneque, J.C.; Westling, J.; Thai, S.N.; Luque, A.; Knauper, V.; Murphy, G.; Sandy, J.D.; Iruela-Arispe, M.L. ADAMTS1 cleaves aggrecan at multiple sites and is differentially inhibited by metalloproteinase inhibitors (2002), Biochem. Biophys. Res. Commun., 293, 501-508.
Organisms: Homo sapiens
Natural substrates and products: aggrecan + H2O -> ?; proteins + H2O -> peptides
Substrates and products: no activity with pro-collagen type I and III, collagen types I, II, IV, V, VIII and XVIII, fibronectin, laminin, vibronectin, and thrombospondin 1; peptide fragments of aggrecan + H2O -> ? (peptide sequences contain the cleavage site of aggrecan at E373-A374); versican + H2O -> ?
Metals and ions: Zn2+ (zinc-binding domain is essential for catalytic activity)
Inhibitors (-): 1,10-phenanthroline (complete inhibition); doxycycline (partial inhibition); EDTA (complete inhibition); heparin; matrix metalloprotease inhibitor BB94; matrix metalloprotease inhibitor I (partial inhibition); matrix metalloprotease inhibitor TIMP2 (slight inhibition); matrix metalloprotease inhibitor TIMP3 (slight inhibition); no inhibition by minocycline, and matrix metalloprotease inhibitors TIMP1 and TIMP4
Post-translational modification: proteolytic modification (cleavage of prodomain by furin at furin-cleavage site RKKR)
Variants: E385A (point mutation in the zinc binding domain results in an inactive mutant enzyme form)

Vankemmelbeke, M.N.; Jones, G.C.; Fowles, C.; Ilic, M.Z.; Handley, C.J.; Day, A.J.; Knight, C.G.; Mort, J.S.; Buttle, D.J. Selective inhibition of ADAMTS-1, -4 and -5 by catechin gallate esters (2003), Eur. J. Biochem., 270, 2394-2403.
Organisms: Homo sapiens
Reaction and mechanism: proteolytic degradation of proteins (strict specificity for cleavage between glutamic acid and uncharged aliphatic amino acids in the core proteins of large aggregating proteoglycans)
Natural substrates and products: proteins + H2O -> peptides
Substrates and products: aggrecan + H2O -> 11 aggrecan fragment (several cleavage sites are determined; product: product determination, overview); proteins + H2O -> peptides (strict specificity for cleavage between glutamic acid and uncharged aliphatic amino acids in the core proteins of large aggregating proteoglycans)
Metals and ions: Zn2+ (metalloprotease)
Inhibitors (-): catechin gallate esters (from green tea Camellia sinensis, strong inhibition, independent of Zn2+, reversible)
Specific activity: 140 µmol/min/mg (partially purified recombinant enzyme)
Localisation: extracellular
Post-translational modification: proteolytic modification (recombinant enzyme is also processed in insect cells)
Subunits: x * 89000, recombinant mature enzyme, SDS-PAGE
Molecular weight: 89000 Da (x * 89000, recombinant mature enzyme, SDS-PAGE)
pH optimum: 7.5 (assay at)
Temperature optimum: 37 °C (assay at)
Cloning: expression of His-tagged enzyme in insect cells via baculovirus infection
Purification: partially, recombinant His-tagged enzyme from insect cells, 200fold

Kuno, K.; Okada, Y.; Kawashima, H.; Nakamura, H.; Miyasaka, M.; Ohno, H.; Matsushima, K. ADAMTS-1 cleaves a cartilage proteoglycan, aggrecan (2000), FEBS Lett., 478, 241-245.
Organisms: Mus musculus
Natural substrates and products: aggrecan + H2O -> ? (substrate is a cartilage proteoglycan); proteins + H2O -> peptides
Substrates and products: aggrecan + H2O -> ? (C-terminal spacer region of the enzyme is required for activity, substrate is a cartilage proteoglycan, cleavage site is the peptide bond Glu1871-Leu1872 within the substrates chondroitin sulfate attachment domain)
Metals and ions: metalloproteinase
Inhibitors (-): EDTA; no inhibition by aprotinin and leupeptin
Localisation: extracellular (matrix)
Source tissue: cartilage
Variants: E386Q (oligonucleotide primer mutagenesis, mutation within the zinc binding motif, inactive); construction of soluble C-terminal deletion mutants
pH optimum: 7.6 (assay at)
Temperature optimum: 37 °C (assay at)
Cloning: transient expression in HEK293 cells of FLAG- and His-tagged wild-type and deletion mutants, the majority of the recombinant protein is expressed in an active form without the proprotein domain
Purification: recombinant His-tagged wild-type and mutants

Tang, B.L. ADAMTS: a novel family of extracellular matrix proteases (2001), Int. J. Biochem. Cell Biol., 33, 33-44.
Organisms: Homo sapiens, Mus musculus
Reaction and mechanism: proteolytic degradation of proteins (enzyme has multiple and non-redundant functions in organogenesis, enzyme inhibits endothelial cell proliferation) [Homo sapiens]
Natural substrates and products: enzyme is genetically regulated by progesteron in the ovulation process [Homo sapiens]; proteins + H2O -> peptides [Mus musculus, Homo sapiens]
Substrates and products: proteins + H2O -> peptides (enzyme suppresses FGF2-induced vascularization in a cornea pocket assay and inhibited VEGF-induced angiogenesis in a chorioallantoic membrane assay) [Homo sapiens]
Metals and ions: Zn2+ (enzyme contains a Zn2+-binding peptidase consensus sequence HEXXH involved in catalysis) [Mus musculus]
Activators (+): cytokine (stimulation of gene expression in colon carcinoma cell line) [Mus musculus]; interleukin-1 (stimulation of gene expression in colon carcinoma cell line) [Mus musculus]; complex formation with alpha2-macroglobulin [Mus musculus]
Localisation: extracellular (matrix, soluble) [Homo sapiens]; extracellular (the mature processed enzyme form is soluble, the unprocessed enzyme proform is associated with the extracellular matrix via the first TSP-1 repeat that can bind to heparin) [Mus musculus]
Source tissue: colonic cancer cell (selective expression and secretion) [Mus musculus]; heart (low expression level) [Mus musculus]; kidney (low expression level) [Mus musculus]; kidney (high level gene expression) [Homo sapiens]; intravenous administration of lipopolysaccharides resulted in inflammation which induced the enzyme expression exclusively in heart and kidney [Mus musculus]
Post-translational modification: proteolytic modification (cleavage of the proform by furin at the furin cleavage site) [Mus musculus]
Variants: knock out mutant mice exhibit significant growth retardation, impaired female fertility and adipose tissue malformation, as well as kidney structure changes [Homo sapiens]
Subunits: enzyme is composed of a ADAM-like protease domain, a disintegrin-like, a thrombospondin type 1 repeat and a cysteine-rich domain, but no transmembrane domain [Mus musculus, Homo sapiens]

Kuno, K.; Terashima, Y.; Matsushima, K. ADAMTS-1 is an active metalloproteinase associated with the extracellular matrix (1999), J. Biol. Chem., 274, 18821-18826.
Organisms: Mus musculus
Natural substrates and products: proteins + H2O -> peptides (enzyme is involved in the inflammatory process)
Substrates and products: alpha2-macroglobulin + H2O -> ? (cleavage of the bait region of alpha2-macroglobulin, complex formation with alpha2-macroglobulin is dependent on the proteolytic activity); proteins + H2O -> peptides
Metals and ions: Zn2+ (metalloprotease, contains zinc binding motif HEXXHXXXXXHD in the metalloprotease domain)
Inhibitors (-): EDTA (inhibition of complex formation with alpha2-macroglobulin); no inhibition by leupeptin, aprotinin, phenylmethylsulfonyl floride, and pepstatin; Phenanthroline (inhibition of complex formation with alpha2-macroglobulin)
Localisation: extracellular (secreted protein binds to the matrix)
Post-translational modification: proteolytic modification (processing by furin endopeptidase in vivo)
Variants: E386Q (oligonucleotide primer mutagenesis, mutation within the zinc binding motif, loss of zinc-binding capacity, loss of activity and capacity to complex with alpha2-macroglobulin); construction of soluble C-terminal deletion mutants, that are still able to form complexes with alpha2-macroglobulin
Cloning: adamts-1 gene maps to chromosome 16, region C3-C5, transient expression in COS-7 cells of FLAG-tagged wild-type and deletion mutants and mutant E386Q

Vazquez, F.; Hastings, G.; Ortega, M.A.; Lane, T.F.; Oikemus, S.; Lombardo, M.; Iruela-Arispe, M.L. METH-1, a human ortholog of ADAMTS-1, and METH-2 are members of a new family of proteins with angio-inhibitory activity (1999), J. Biol. Chem., 274, 23349-23357.
Organisms: Homo sapiens
Natural substrates and products: enzyme inhibits endothelial cell proliferation, but not fibroblast or smooth muscle growth; proteins + H2O -> peptides
Substrates and products: enzyme inhibits fibroblast growth factor 2-induced vascularization in the cornea pocket assay and inhibits vascular endothelial growth factor-induced angiogenesis in the chorioallantoic membrane assay
Localisation: extracellular (secretion)
Source tissue: adrenal gland; heart; kidney (embryonic); no activity in brain, liver, pancreas; placenta; skeletal muscle; stomach; thyroid gland
Post-translational modification: proteolytic modification (cleavage at the consensus subtilisin site RKKR resulting in 2 different processed forms of MW 85 kDa and 67 kDa)
Subunits: x * 67000, recombinant processed form 2, SDS-PAGE, x * 85000, recombinant processed form 1, SDS-PAGE, x * 110000, recombinant unprocessed enzyme, SDS-PAGE
Molecular weight: 67000 Da (x * 67000, recombinant processed form 2, SDS-PAGE, x * 85000, recombinant processed form 1, SDS-PAGE, x * 110000, recombinant unprocessed enzyme, SDS-PAGE); 85000 Da (x * 67000, recombinant processed form 2, SDS-PAGE, x * 85000, recombinant processed form 1, SDS-PAGE, x * 110000, recombinant unprocessed enzyme, SDS-PAGE); 110000 Da (x * 67000, recombinant processed form 2, SDS-PAGE, x * 85000, recombinant processed form 1, SDS-PAGE, x * 110000, recombinant unprocessed enzyme, SDS-PAGE)
Cloning: DNA and amino acid sequence determination and analysis, in itro translation, expression as His-tagged protein in Escherichia coli strain BL21
Purification: recombinant His-tagged enzyme from Escherichia coli strain BL21

Rodriguez-Manzaneque, J.C.; Milchanowski, A.B.; Dufour, E.K.; Leduc, R.; Iruela-Arispe, M.L. Characterization of METH-1/ADAMTS1 processing reveals two distinct active forms (2000), J. Biol. Chem., 275, 33471-33479.
Organisms: Homo sapiens
Natural substrates and products: enzyme has anti-aniogenic properties, processed form p65 shows altered affinity to heparin and endothelial cells, reduced activity upon suppression of endothelial cell proliferation; proteins + H2O -> peptides
Metals and ions: Zn2+
Post-translational modification: proteolytic modification (secreted pro-METH-1 is processed in 2 consecutive steps to release a p87 and a p65 active form, cleavage by furin results in only the p87 fragment, the p87 form lacks the N-terminal prodomain, and p65 results from an additional processing event in the C-terminus requiring p87 which can be catalyzed by matrix metalloproteases 2,8, and 15)
Cloning: expression as Myc-His-tagged wild-type and truncated mutant in 293T cell line
Purification: recombinant Myc-His-tagged enzyme from cell line 293T

Luque, A.; Carpizo, D.R.; Iruela-Arispe, M.L. ADAMTS1/METH1 inhibits endothelial cell proliferation by direct binding and sequestration of VEGF165 (2003), J. Biol. Chem., 278, 23656-23665.
Organisms: Homo sapiens
Natural substrates and products: vascular endothelial growth factor 165 and vascular endothelial growth factor 165 receptor tyrosine kinase are no substrates for proteolytic cleavage, but the enzyme blocks endothelial vascularization by inhibiting the necessary phosphorylation of the receptor, interaction with heparin via the first TSP1 domain at the C-terminal part, enzyme shows an antiangiogenic effect, the enzyme is able to shed proteins from the surface of the endothelium; proteins + H2O -> peptides
Substrates and products: vascular endothelial growth factor 165 and vascular endothelial growth factor 165 receptor tyrosine kinase are no substrates for proteolytic cleavage, but the enzyme blocks endothelial vascularization by inhibiting the necessary phosphorylation of the receptor
Metals and ions: Zn2+ (metalloprotease)
Variants: introduction of a KpnI site at the 5'-end, expression in carcinoma cell line T47D
pH optimum: 7.6 (assay at)
Temperature optimum: 37 °C (assay at)
Cloning: expression of full-length wild-type enzyme in human embryonic kidney cell line 293T, expression of C-terminal region of the enzyme, corresponding to amino acid residues 549-951, in breast tumor derived cell line T47D
Purification: recombinant enzyme from cell line 293T

Kaushal, G.P.; Shah, S.V. The new kids on the block: ADAMTSs, potentially multifunctional metalloproteinases of the ADAM family (2000), J. Clin. Invest., 105, 1335-1337.
Organisms: Mus musculus
Natural substrates and products: enzyme plays a role in cell-cell and cell-matrix interactions, in cell adhesion and growth factor signaling; proteins + H2O -> peptides
Metals and ions: Zn2+ (dependent on, metalloproteinase, consensus sequence HEXXH)
Localisation: extracellular (secretion); membrane (associated)
Source tissue: colonic cancer cell
Post-translational modification: proteolytic modification (enzyme is synthesized as an inactive proform, proteolytical processing of a conserved cysteine residue in its prodomain)
Variants: knock-out mutant shows a phenotype with reduced growth and body weight, as well as pathological changes in the kidney structure, obstructive fibrosis, disrupted capillary networks in the adrenal gland, and hypoplastic or atrophic papillae
Subunits: enzyme is a multidomain protease possessing a prodomain, a cysteine-rich domain, an EGF-like domain, a transmembrane domain, and a cytoplasmic tail

Guenther, W.; Skaftnesmo, K.O.; Arnold, H.; Bjerkvig, R.; Terzis, A.J. Distribution patterns of the anti-angiogenic protein ADAMTS-1 during rat development (2005), Acta Histochem., 107, 121-131.
Organisms: Rattus norvegicus
Source tissue: adrenal gland (tissue containing a 62 kDa fragment of ADAMTS-1); collecting duct; epithelium (basal lamina of epithelium of intestine, nasal cavity, choroids plexus, skin and intracellular storage vesicles); heart (tissue containing a 62 kDa fragment of ADAMTS-1); intestine (tissue containing a 62 kDa fragment of ADAMTS-1); kidney (tissue containing a 62 kDa fragment of ADAMTS-1); liver (tissue containing a 62 kDa fragment of ADAMTS-1); lung (tissue containing a 62 kDa fragment of ADAMTS-1); neuron; renal medulla
Molecular weight: 62000 Da (SDS-PAGE, fragment of ADAMTS-1)
Application: medicine (tumor growth inhibitor)

Kuno, K.; Bannai, K.; Hakozaki, M.; Matsushima, K.; Hirose, K. The carboxyl-terminal half region of ADAMTS-1 suppresses both tumorigenicity and experimental tumor metastatic potential (2004), Biochem. Biophys. Res. Commun., 319, 1327-1333.
Organisms: Mus musculus
Cloning: expression in CHO cells
Application: medicine (tumor growth inhibitor)

Mittaz, L.; Russell, D.L.; Wilson, T.; Brasted, M.; Tkalcevic, J.; Salamonsen, L.A.; Hertzog, P.J.; Pritchard, M.A. Adamts-1 is essential for the development and function of the urogenital system (2004), Biol. Reprod., 70, 1096-1105.
Organisms: Mus musculus
Source tissue: kidney; ovary
Application: medicine (tumor growth inhibitor)

Cross, A.K.; Haddock, G.; Stock, C.J.; Allan, S.; Surr, J.; Bunning, R.A.; Buttle, D.J.; Woodroofe, M.N. ADAMTS-1 and -4 are up-regulated following transient middle cerebral artery occlusion in the rat and their expression is modulated by TNF in cultured astrocytes (2006), Brain Res., 1088, 19-30.
Organisms: Rattus norvegicus
Inhibitors (-): tissue inhibitor of metalloproteinases-3 (TIMP-3)
Source tissue: astrocyte; central nervous system
Molecular weight: 95000 Da (SDS-PAGE); 110000 Da (SDS-PAGE)
Application: medicine (tumor growth inhibitor)

Suga, A.; Hikasa, H.; Taira, M. Xenopus ADAMTS1 negatively modulates FGF signaling independent of its metalloprotease activity (2006), Dev. Biol., 295, 26-39.
Organisms: Xenopus laevis
Source tissue: ectoderm (embryonic presumptive ectoderm, Spemann organizer region, trunk organizer region and posterior ectoderm)
Application: medicine (tumor growth inhibitor)

Krampert, M.; Kuenzle, S.; Thai, S.N.; Lee, N.; Iruela-Arispe, M.L.; Werner, S. ADAMTS1 proteinase is up-regulated in wounded skin and regulates migration of fibroblasts and endothelial cells (2005), J. Biol. Chem., 280, 23844-23852.
Organisms: Mus musculus
Source tissue: epidermis; fibroblast; keratinocyte; macrophage
Molecular weight: 87000 Da (SDS-PAGE, variant of ADAMTS1 in the supernatant of both fibroblasts and keratinocytes); 110000 Da (SDS-PAGE, pro-form of ADAMTS1 in the cell lysate)
Application: medicine (tumor growth inhibitor)

Lee, N.V.; Rodriguez-Manzaneque, J.C.; Thai, S.N.; Twal, W.O.; Luque, A.; Lyons, K.M.; Argraves, W.S.; Iruela-Arispe, M.L. Fibulin-1 acts as a cofactor for the matrix metalloprotease ADAMTS-1 (2005), J. Biol. Chem., 280, 34796-34804.
Organisms: Homo sapiens
Substrates and products: aggrecan + H2O -> ?; versican + H2O -> ?
Activators (+): fibronectin (2fold enhancement of activity); fibulin-1 (4fold enhancement of activity with 0.001 mg at 1:1, 1:2, and 1:3 molar ratio in 50 mM Tris, pH 7.4, 10 mM CaCl2, 80 mM NaCl overnight at 37 °C)
Source tissue: kidney
Cloning: expressed in Saccharomyces cerevisiae
Purification: CNBr-activated CL-4B-Sepharose affinity chromatography
Application: medicine (tumor growth inhibitor)

Torres-Collado, A.X.; Kisiel, W.; Iruela-Arispe, M.L.; Rodriguez-Manzaneque, J.C. ADAMTS1 interacts with, cleaves, and modifies the extracellular location of the matrix inhibitor tissue factor pathway inhibitor-2 (2006), J. Biol. Chem., 281, 17827-17837.
Organisms: Homo sapiens
Substrates and products: aggrecan + H2O -> ?; syndecan-4 + H2O -> ?; tissue factor pathway inhibitor-2 + H2O -> ?; versican + H2O -> ?
Source tissue: lung; placenta
Variants: E385A (catalytically inactive zinc-binding site mutant of ADAMTS1)
Cloning: expressed in Saccharomyces cerevisiae strain CG-1945

Shozu, M.; Minami, N.; Yokoyama, H.; Inoue, M.; Kurihara, H.; Matsushima, K.; Kuno, K. ADAMTS-1 is involved in normal follicular development, ovulatory process and organization of the medullary vascular network in the ovary (2005), J. Mol. Endocrinol., 35, 343-355.
Organisms: Mus musculus
Source tissue: ovary

Lind, T.; Birch, M.A.; McKie, N. Purification of an insect derived recombinant human ADAMTS-1 reveals novel gelatin (type I collagen) degrading activities (2006), Mol. Cell. Biochem., 281, 95-102.
Organisms: Homo sapiens
Substrates and products: aggrecan + H2O -> ? (in 50 mM Tris-HCl, pH 7.6, 150 mM NaCl and 5mM CaCl2 solution with 100 ng recombinant ADAMTS-1 at 37°C); Type I collagen + H2O -> ?; versican + H2O -> ?
Molecular weight: 90000 Da (pro-domain off form of ADAMTS-1); 115000 Da (pro-domain on form of ADAMTS-1)
Cloning: expressed in High-FiveTM insect cells with pIB/V5-His insect cell expression vector
Purification: Hi-trap heparin-sepharose column chromatography and Nickel-chelating chromatography
Application: medicine (tumor growth inhibitor)

Liu, Y.J.; Xu, Y.; Yu, Q. Full-length ADAMTS-1 and the ADAMTS-1 fragments display pro- and antimetastatic activity, respectively (2006), Oncogene, 25, 2452-2467.
Organisms: Mus musculus
Inhibitors (-): EDTA (0.5 mM, significant inhibition of proteolytic activity)
Cloning: expressed in HUVEC cells
Purification: Ni2+-probond and anti-v5 antibody-conjugated affinity column chromatography
Application: medicine (tumor growth inhibitor)

Cross, N.A.; Chandrasekharan, S.; Jokonya, N.; Fowles, A.; Hamdy, F.C.; Buttle, D.J.; Eaton, C.L. The expression and regulation of ADAMTS-1, -4, -5, -9, and -15, and TIMP-3 by TGFbeta1 in prostate cells: relevance to the accumulation of versican (2005), Prostate, 63, 269-275.
Organisms: Homo sapiens
Substrates and products: versican + H2O -> ? (chondroitin sulphate proteoglycan-2)
Inhibitors (-): tissue inhibitor of metalloproteinases-3 (TIMP-3)
Source tissue: prostate gland (prostate stromal cell)
Application: medicine (tumor growth inhibitor)

Basile, D.P.; Fredrich, K.; Chelladurai, B.; Leonard, E.C.; Parrish, A.R. Renal ischemia reperfusion inhibits VEGF expression and induces ADAMTS-1, a novel VEGF inhibitor (2008), Am. J. Physiol. Renal Physiol., 294, F928-F936.
Organisms: Rattus norvegicus
Source tissue: blood plasma; kidney

Rehn, A.P.; Birch, M.A.; Karlstroem, E.; Wendel, M.; Lind, T. ADAMTS-1 increases the three-dimensional growth of osteoblasts through type I collagen processing (2007), Bone, 41, 231-238.
Organisms: Homo sapiens
Substrates and products: Type I collagen + H2O -> ?
Molecular weight: 65000 Da (major mature enzyme, SDS-PAGE); 90000 Da (enzyme lacking the pro-domain, SDS-PAGE); 115000 Da (pro-enzyme, SDS-PAGE)
Cloning: expressed in SaOS-2 cells

Lind, G.E.; Kleivi, K.; Meling, G.I.; Teixeira, M.R.; Thiis-Evensen, E.; Rognum, T.O.; Lothe, R.A. ADAMTS1, CRABP1, and NR3C1 identified as epigenetically deregulated genes in colorectal tumorigenesis (2006), Cell. Oncol., 28, 259-272.
Organisms: Homo sapiens
Source tissue: Colo-320 cell; colorectal carcinoma cell

Brown, H.M.; Dunning, K.R.; Robker, R.L.; Pritchard, M.; Russell, D.L. Requirement for ADAMTS-1 in extracellular matrix remodeling during ovarian folliculogenesis and lymphangiogenesis (2006), Dev. Biol., 300, 699-709.
Organisms: Mus musculus
Source tissue: ovarian follicle (ovarian follicle granulosa cell)

Stankunas, K.; Hang, C.T.; Tsun, Z.Y.; Chen, H.; Lee, N.V.; Wu, J.I.; Shang, C.; Bayle, J.H.; Shou, W.; Iruela-Arispe, M.L.; Chang, C.P. Endocardial Brg1 represses ADAMTS1 to maintain the microenvironment for myocardial morphogenesis (2008), Dev. Cell, 14, 298-311.
Organisms: Mus musculus
Substrates and products: versican + H2O -> ?
Inhibitors (-): Brg1 protein (repressess ADAMTS1 expression); GM6001
Source tissue: embryo; endocardium

Lee, N.V.; Sato, M.; Annis, D.S.; Loo, J.A.; Wu, L.; Mosher, D.F.; Iruela-Arispe, M.L. ADAMTS1 mediates the release of antiangiogenic polypeptides from TSP1 and 2 (2006), EMBO J., 25, 5270-5283.
Organisms: Homo sapiens
Substrates and products: aggrecan + H2O -> ?; does not cleave laminin; thrombospondin-1 + H2O -> 36000 Da fragment + 110000 Da fragment; thrombospondin-2 + H2O -> 42000 Da fragment + 30000 Da fragment
Inhibitors (-): heparin (heparin inhibits cleavage of thrombonspondin-2, but not thrombonspondin-1)
Source tissue: endothelial cell
Variants: E385A (inactive)
Molecular weight: 87000 Da (full-length active ADAMTS1, SDS-PAGE)

Kalinski, T.; Krueger, S.; Sel, S.; Werner, K.; Roepke, M.; Roessner, A. ADAMTS1 is regulated by interleukin-1beta, not by hypoxia, in chondrosarcoma (2007), Hum. Pathol., 38, 86-94.
Organisms: Homo sapiens
Inhibitors (-): interleukin-1beta (0.1-10 ng/ml, transcriptional downregulation)
Source tissue: C-3842 cell; chondrosarcoma cell line

Gerhardt, S.; Hassall, G.; Hawtin, P.; McCall, E.; Flavell, L.; Minshull, C.; Hargreaves, D.; Ting, A.; Pauptit, R.A.; Parker, A.E.; Abbott, W.M. Crystal structures of human ADAMTS-1 reveal a conserved catalytic domain and a disintegrin-like domain with a fold homologous to cysteine-rich domains (2007), J. Mol. Biol., 373, 891-902.
Organisms: Homo sapiens
Metals and ions: Ca2+ (contains a Ca2+-binding site); Zn2+ (zinc metalloproteinase)
Inhibitors (-): marimastat
Crystal structure: in complex with marimastat, sitting drop vapour diffusion method with 0.2-0.6 M sodium acetate, 0.05 M cadmium sulfate, 0.1 M HEPES (pH 7.0), and 12-22% glycerol
Cloning: expressed in Sf21 insect cells
Purification: Ni-NTA Superflow column chromatography, Ni-NTA resin column chromatography, and Superdex 75 gel filtration

Canals, F.; Colome, N.; Ferrer, C.; Plaza-Calonge, M.d.e.l.C.; Rodriguez-Manzaneque, J.C. Identification of substrates of the extracellular protease ADAMTS1 by DIGE proteomic analysis (2006), Proteomics, 6 Suppl 1, S28-S35.
Organisms: Homo sapiens
Substrates and products: desmocollin-3 + H2O -> ?; dystroglycan 1 + H2O -> ?; Mac-2-binding protein + H2O -> ?; nidogen-1 + H2O -> ?; nidogen-2 + H2O -> ?
Cloning: expressed in 293-T cells

Enzyme: EC 3.4.24.B11: ADAMTS1 endopeptidase.
Class: Hydrolases > Acting on peptide bonds (peptidases) > Metalloendopeptidases
Synonyms: a disintegrin and metalloprotease with thrombospondin-like motifs, a disintegrin and metalloproteinase with thrombospondin 1, a disintegrin and metalloproteinase with thrombospondin motifs, a disintegrin and metalloproteinase with thrombospondin motifs 1, a disintegrin and metalloproteinase with thrombospondin motifs-1, a disintegrin and metalloproteinase with thrombospondin repeats 1, a disintegrin-like and metalloproteinase domain with thrombospondin type I motifs-1, ADAM metallopeptidase, ADAM-metallopeptidase with thrombospondin type 1 motifs-1, ADAM-TS 1, ADAM-TS1, ADAMTS-1, ADAMTS1, ADAMTS1 matrix metalloproteinase, angiogenesis inhibitor, M12.222, METH-1, METH1, XADAMTS1, Xenopus ortholog of ADAMTS1
Boeckmann 2003, Protein: Adamts1 (P97857) (precursor) [Mus musculus]; Adamts1 (Q9WUQ1) [Rattus norvegicus]
Boeckmann 2003, Names used: a disintegrin and metalloproteinase with thrombospondin motifs 1 [Mus musculus, Rattus norvegicus]; ADAM-TS 1 [Mus musculus, Rattus norvegicus]; ADAM-TS1 [Mus musculus, Rattus norvegicus]; M12.222 (Merops-ID) [Mus musculus, Rattus norvegicus]
Sandy 2001, Protein: recombinant enzyme
Sandy 2001, Names used: M12.222 (Merops-ID)
Iruela-Arispe 2003, Names used: ADAMTS1; M12.222 (Merops-ID); METH1
Rodriguez-Manzaneque 2002, Names used: a disintegrin and metalloproteinase with thrombospondin motifs 1; ADAMTS1; M12.222 (Merops-ID)
Vankemmelbeke 2003, Protein: ADAMTS1 (Q9UHI8)
Vankemmelbeke 2003, Names used: ADAMTS1; M12.222 (Merops-ID)
Kuno 2000, Names used: a disintegrin and metalloproteinase with thrombospondin motifs 1; ADAMTS-1; M12.222 (Merops-ID)
Tang 2001, Protein: ADAMTS1 (Q9UHI8) [Homo sapiens]
Tang 2001, Names used: a disintegrin and metalloproteinase with thrombospondin motifs 1 [Mus musculus, Homo sapiens]; ADAMTS1 [Mus musculus, Homo sapiens]; M12.222 (Merops-ID) [Mus musculus, Homo sapiens]; METH-1 [Homo sapiens]
Kuno 1999, Names used: ADAMTS-1; M12.222 (Merops-ID)
Vazquez 1999, Protein: ADAMTS1 (Q9UHI8) (single copy gene)
Vazquez 1999, Names used: M12.222 (Merops-ID); METH-1
Rodriguez-Manzaneque 2000, Names used: M12.222 (Merops-ID); METH-1
Luque 2003, Names used: ADAMTS1; M12.222 (Merops-ID)
Kaushal 2000, Protein: enzyme belongs to the subfamily of adamalysins which is part of the superfamily of zinc-dependent proteases
Kaushal 2000, Names used: a disintegrin and metalloproteinase with thrombospondin motifs 1; ADAMTS-1; M12.222 (Merops-ID)
Guenther 2005, Names used: ADAMTS-1 (a disintegrin and metalloproteinase with thrombospondin motifs)
Kuno 2004, Names used: ADAMTS-1
Mittaz 2004, Names used: ADAMTS-1; ADAMTS-1 (a matrix metalloproteinase with disintegrin and thrombospondin motifs)
Cross 2006, Names used: ADAMTS-1 (a disintegrin and metalloproteinase with thrombospondin motifs)
Suga 2006, Names used: ADAMTS1 (a disintegrin and metalloprotease with thrombospondin motifs); XADAMTS1; Xenopus ortholog of ADAMTS1
Krampert 2005, Names used: ADAMTS1 (a disintegrin and metalloproteinase with thrombospondin motifs)
Lee 2005, Protein: ADAMTS1 (Q9UHI8)
Lee 2005, Names used: ADAMTS-1
Torres-Collado 2006, Names used: ADAMTS1
Shozu 2005, Names used: ADAMTS-1 (disintegrin-like and metalloproteinase with thrombospondin type I motifs-1)
Lind 2006a, Protein: ADAMTS1 (Q9UHI8)
Lind 2006a, Names used: ADAMTS-1 (a disintegrin and metalloprotease with thrombospondin repeats)
Liu 2006, Protein: Adamts1 (P97857)
Liu 2006, Names used: ADAMTS-1 (a disintegrin and metalloproteinase with thrombospondin motifs-1)
Cross 2005, Names used: ADAMTS-1 (a disintegrin and metalloproteinase with thrombospondin motifs)
Basile 2008, Names used: a disintegrin and metalloproteinase with thrombospondin motifs-1; ADAMTS-1
Rehn 2007, Names used: a disintegrin and metalloproteinase with thrombospondin repeats 1; ADAMTS-1
Lind 2006b, Names used: a disintegrin and metalloproteinase with thrombospondin motifs 1; ADAMTS1
Brown 2006, Names used: a disintegrin and metalloproteinase with thrombospondin motifs 1; ADAMTS-1
Stankunas 2008, Names used: ADAMTS1
Lee 2006, Names used: a disintegrin and metalloproteinase with thrombospondin 1; ADAMTS1
Kalinski 2007, Names used: a disintegrin and metalloproteinase with thrombospondin motifs 1; ADAMTS-1
Gerhardt 2007, Protein: ADAMTS1 (Q9UHI8)
Gerhardt 2007, Names used: a disintegrin-like and metalloproteinase domain with thrombospondin type I motifs-1; ADAMTS-1
Canals 2006, Names used: a disintegrin and metalloproteinase with thrombospondin motifs 1; ADAMTS-1